SLC2A4 (Homo sapiens): relations recorded in PhosphoSitePlus

SLC2A4 has its phosphorylation controlled by SGK1 [PMID 17382906].